Enzyme class EC 3.1.7.-: Hydrolases > Acting on ester bonds > Diphosphoric monoester hydrolases

Members:

- EC 3.1.7.1: prenyl-diphosphatase. dimethylallyl diphosphate + H2O = prenol + diphosphate
- EC 3.1.7.2: guanosine-3',5'-bis(diphosphate) 3'-diphosphatase. guanosine 3',5'-bis(diphosphate) + H2O = GDP + diphosphate + H(+)
- EC 3.1.7.3: monoterpenyl-diphosphatase. a monoterpenyl diphosphate + H2O = a monoterpenol + diphosphate
- EC 3.1.7.4: Transferred entry: 4.2.1.133 (copal-8-ol diphosphate hydratase) and 4.2.3.141 (sclareol synthase)
- EC 3.1.7.5: geranylgeranyl diphosphate diphosphatase. (2E,6E,10E)-geranylgeranyl diphosphate + H2O = (2E,6E,10E)-geranylgeraniol + diphosphate
- EC 3.1.7.6: farnesyl diphosphatase. (2E,6E)-farnesyl diphosphate + H2O = (2E,6E)-farnesol + diphosphate
- EC 3.1.7.7: Transferred entry: 4.2.3.194 ((-)-drimenol synthase)
- EC 3.1.7.8: Transferred entry: 2.5.1.153 (adenosine tuberculosinyltransferase)
- EC 3.1.7.9: isotuberculosinol synthase. tuberculosinyl diphosphate + H2O = (13S)-isotuberculosinol + diphosphate
- EC 3.1.7.10: (13E)-labda-7,13-dien-15-ol synthase. geranylgeranyl diphosphate + H2O = (13E)-labda-7,13-dien-15-ol + diphosphate
- EC 3.1.7.11: geranyl diphosphate diphosphatase. (2E)-geranyl diphosphate + H2O = (2E)-geraniol + diphosphate
- EC 3.1.7.12: (+)-kolavelool synthase. (+)-kolavenyl diphosphate + H2O = (+)-kolavelool + diphosphate
- EC 3.1.7.13: neryl diphosphate diphosphatase. neryl diphosphate + H2O = nerol + diphosphate
